MAGI2: pathway-derived functional interactions
Reactome functional interaction network. Organism: Homo sapiens.

MAGI2 is functionally linked, without direction, to [same complex, shared input] KIRREL1, NPHS1.